Reaction catalysed:
- ethylnitronate + O2 = chemical entity + acetaldehyde + nitrite + H(+)
Rhea reactions: ethylnitronate + O2 = chemical entity + acetaldehyde + nitrite + H(+) (RHEA:28767)
Cofactors recorded on its proteins: FMN (3)

Swiss-Prot proteins (3 in 3 organisms):
- Neurospora crassa (strain ATCC 24698 / 74-OR23-1A / CBS 708.71 / DSM 1257 / FGSC 987): ncd-2 (Q01284)
- Saccharomyces cerevisiae (strain ATCC 204508 / S288c) (Baker's yeast): YJR149W (P47177)
- Williopsis mrakii (Yeast) (Cyberlindnera mrakii): Q12723

This is EC 1.13.12.16, nitronate monooxygenase.
Other names: 2-nitropropane dioxygenase; 2-NPD; nitroalkane oxidase; NMO
Class: Oxidoreductases (EC 1.-.-.-) > Acting on single donors with incorporation of molecular oxygen (oxygenases). The oxygen incorporated need not be derived from O2 (EC 1.13.-.-) > With incorporation of one atom of oxygen (internal monooxygenases or internal mixed function oxidases) (EC 1.13.12.-)
Comments:
- Previously classified as EC 1.13.11.32, but it is now recognized that this was the result of the slow ionization of nitroalkanes to their nitronate (anionic) forms.
- The enzymes from the fungus Neurospora crassa and the yeast Williopsis saturnus var. mrakii (formerly classified as Hansenula mrakii) contain non-covalently bound FMN as the cofactor.
- Neither hydrogen peroxide nor superoxide were detected during enzyme turnover.
- Active toward linear alkyl nitronates of lengths between 2 and 6 carbon atoms and, with lower activity, toward propyl-2-nitronate.
- The enzyme from N. crassa can also utilize neutral nitroalkanes, but with lower activity.
- Formerly EC 1.13.11.32.
